Pathway figure: Glutathione deficiency in the pathogenesis of SARS-CoV-2 infection and its effects upon the host immune response in severe COVID-19 disease
Paper: Glutathione deficiency in the pathogenesis of SARS-CoV-2 infection and its effects upon the host immune response in severe COVID-19 disease. Carlos A. Labarrere, et al. Front Microbiol. 2022;13:979719. PMC9582773, F4

Caption: Severe acute respiratory syndrome coronavirus 2 (SARS-CoV-2) infection alters metabolism and redox function of cellular glutathione (GSH). SARS-CoV-2 markedly decreases GSH levels [1], that could be explained by lower intake of the GSH precursor cysteine (Cys) [2] and increased efflux of cellular thiols [3]. Increased levels of oxidized glutathione (GSSG) and protein glutathionylation [4] along with upregulation of endoplasmic reticulum stress marker protein kinase R (PKR)-like endoplasmic reticulum kinase (PERK) [5] are also observed. Antivirals activate the Kelch-like ECH-associated protein 1 (Keap1)-Nuclear factor erythroid 2-related factor2 (Nrf2)-antioxidant response element (ARE) redox regulator pathway, releasing Nrf2 [6] to regulate the expression of genes that control antioxidant, inflammatory and immune system responses (including the cystine (cys-cys)/glutamate transporter xCT and the membrane transporter multidrug resistance protein [MRP], which are decreased and markedly upregulated, respectively, during infection); restoring GSH levels in the infected cells and facilitating GSH synthesis [7] and activity. Abbreviations: γ-GT: γ-glutamyl transferase; ASCT: alanine-serine-cysteine transporter; LAT: L-type amino acid transporter; PSSG: S-glutathionylated Proteins; GST: glutathione-S-transferase; γ-GCL: γ-glutamate cysteine ligase; γ-glutamyl cysteine; GST: glutathione-S-transferase; GPx: glutathione peroxidase; GR: glutathione reductase; NADPH: reduced NADP+; NADP+: Nicotinamide adenine dinucleotide phosphate; GS: glutathione synthetase; xCT (SLC7A11)/SLC3A2: cystine/glutamate transporter light (xCT [SLC7A11]) and heavy (SLC3A2) chains. Modified from .
